Pathway figure: Thiamine and selected thiamine antivitamins — biological activity and methods of synthesis
Paper: Thiamine and selected thiamine antivitamins — biological activity and methods of synthesis. Adam Tylicki, et al. Biosci Rep. 2018 Feb 28;38(1):BSR20171148. PMC6435462, Figure 4

Caption: Shortcuts on a black background indicating the mine enzymes: AHAS, acetohydroxyacid synthase; BCOADH, branched chain 2-oxoacids dehydrogenase (E1 component of branched chain 2-oxoacids dehydrogenase complex); DXPS, 1-deoxy-D-xylulose 5-phosphate synthase; OGDH, 2-oxoglutarate dehydrogenase (E1 component of 2-oxoglutarate dehydrogenase complex); PDC, pyruvate decarboxylase; PDH, pyruvate dehydrogenase (E1 component of pyruvate dehydrogenase complex); TK, transketolase.Gray asterisk – metabolites directly associated with thiamine pyrophosphate-dependent pathways.Thiamine diphosphate-dependent enzymes play a role in photosynthesis in chloroplasts (TK, DXPS), pentose phosphate pathway (TK), and alcoholic fermentation (PDC) in cytoplasm as well as in ATP synthesis by participation in oxidative decarboxylation of pyruvate (PDH) and Krebs cycle (OGDH) in mitochondria. These enzymes are also involved in branched amino acid synthesis (AHAS) and catabolism (BCOADH). Pentose phosphate pathway supplies NADPH which is necessary for anabolic processes and reduction of natural antioxidants. Moreover, it provides pentose necessary for nucleotide synthesis.
